Pathway figure: Bacterial polymer synthesis pathway
Paper: Bacterial Biopolymer: Its Role in Pathogenesis to Effective Biomaterials. Sreejita Ghosh, et al. Polymers (Basel). 2021 Apr;13(8):1242. PMC8069653, F1
Candidate Homo sapiens genes, from OCR of the figure and alias matching: NDP, ATP8A2, FANCB, LBR, BRCA2, FANCD2, PSEN1

Caption: Mechanism of bacterial polymer synthesis pathway. FAB: fatty acid de novo biosynthesis; FAD: fatty acid β-oxidation; KDPG: 2-keto-3-deoxy-6-phosphogluconate pathway; NDP: nucleoside 5ʹ-diphosphate; P: phosphate; PGI: phosphoglucoisomerase; PGM: phosphoglucomutase; Pha: polyhydroxyalkanoate synthesis enzyme; TCA cycle: tricarboxylic acid cycle.
